Calculated structures and relative energies of proposed intermediates in the oxidative phase of the catalytic cycle of CcO, from Noodleman and co-workers
Synthetic Fe/Cu Complexes: Toward Understanding Heme-Copper Oxidase Structure and Function. Suzanne M. Adam, et al. Chem Rev. 2018 Nov 28;118(22):10840-11022. PMC6360144, F162

Calculated structures and relative energies of proposed intermediates in the oxidative phase of the catalytic cycle of CcO, from Noodleman and co-workers. The pathway from 2H (reduced binuclear center intermediate R) to 6 contains low-energy barriers and is overall energetically downhill. The three so-called “true peroxo” states (4, 5, and 6) are all calculated to be lower in energy that state 3 (intermediate A). Further descriptors of the various calculated intermediates are 2H: {H376H+, FeII_CuI, H282H, Y'OH}; 3: {H376H+, FeII–O2_CuI–H2O, H282H, Y'OH}; 4: {H376, H2O FeIII–O–O–CuII, H282H, Y'OH}; 5: {H376H+, FeIII–O–O–CuII, H282H, Y'O‒}; 6: {H376H+, FeIII–O–OH–CuII, H282H, Y'O‒}; 72: {H376, H2O FeIV=O, H2O–CuII, H282‒, Y'O·•}. H376 is a nearby histidine residue with H-bonding interactions with copper ligand H283 through an aspartate residue and water molecule. H282 is one of the histidine residues bound to Cub. Y'O(H) is the Tyrosine residue cross-linked to His233; it may be deprotonated (i.e., Y'O‒) or have lost an H atom and be in its oxidized radical form (i.e., Y'O•).
